# (R)-Mevalonate 3-phosphate
KEGG compound C20847
Also called: (R)-3-Phosphomevalonate

## Properties
* Formula: C6H13O7P
* Exact mass: 228.0399
* Mol weight: 228.14

## Reactions
* (R)-Mevalonate + ATP <=> (R)-Mevalonate 3-phosphate + ADP (R10779, EC 2.7.1.185)
* (R)-Mevalonate 3-phosphate + ATP <=> (R)-Mevalonate 3,5-bisphosphate + ADP (R10780, EC 2.7.1.186)

## Pathways
* Terpenoid backbone biosynthesis (map00900)
* Metabolic pathways (map01100)
* Biosynthesis of secondary metabolites (map01110)

## Modules
* C5 isoprenoid biosynthesis, mevalonate pathway, archaea (M00849)

## Cross-references
* PubChem: 254741313
* PDB-CCD: 3S4[PDBj]
